MNXR203431: reaction in the MetaNetX namespace

Reaction: (9Z)-octadecenoyl-CoA + hexacosan-1-ol = 1-O-hexacosyl (9Z)-octadecenoate + CoA
Mass and charge balanced.

The same reaction in each source database:
- Rhea 81795: hexacosan-1-ol + (9Z)-octadecenoyl-CoA = 1-O-hexacosyl (9Z)-octadecenoate + CoA
